MNXR153502: Fatty-Acid-Ligase-AMP--mycolic-acid

Reaction: Cyclopropanated methoxy-meroacid ACP (2 cyclopropane rings) (MNXM7224) + AMP (MNXM728294) = Cyclopropanated methoxy-meroacid AMP (2 cyclopropane rings) (MNXM7225) + ACP (MNXM740696)
Not balanced or not checked.
Compounds:
- Cyclopropanated methoxy-meroacid ACP (2 cyclopropane rings) (MNXM7224; biggM:mmeroacidcyc2ACP)
- AMP (MNXM728294; chebi:456215), C10H12N5O7P, charge -2, SMILES NC1=NC=NC2=C1N=CN2[C@@H]1O[C@H](COP(=O)([O-])[O-])[C@@H](O)[C@H]1O
- Cyclopropanated methoxy-meroacid AMP (2 cyclopropane rings) (MNXM7225; biggM:mmeroacidcyc2AMP)
- ACP (MNXM740696; seedM:cpd11493)

The same reaction in each source database:
- ModelSEED rxn10661 (Fatty-Acid-Ligase-AMP--mycolic-acid; FAMPL2; Fatty Acid Ligase AMP (mycolic acid)): AMP + 2 H+ + cyclopropanated methoxy-meroacid ACP (2 cyclopropane rings) = ACP + cyclopropanated methoxy-meroacid AMP (2 cyclopropane rings)
